Kinetic measurements of one enzymatic reaction
Cavia porcellus: L-xylulose reductase (EC 1.1.1.10), DCXR (Q920N9). Source: Molecular characterization of mammalian dicarbonyl/L-xylulose reductase and its localization in kidney (PMID 11882650).
  forward direction; tissue kidney; recombinant; pH 7, 25 °C; kcat 27 s^-1, kcat/Km(L-Threose) 9300 M^-1 s^-1, Km(L-Threose) 0.0029 M
Homo sapiens: L-xylulose reductase (EC 1.1.1.10), DCXR (Q7Z4W1). Source: Molecular characterization of mammalian dicarbonyl/L-xylulose reductase and its localization in kidney (PMID 11882650).
  forward direction; tissue kidney; recombinant; pH 7, 25 °C; kcat 0.52 s^-1, Km(L-Threose) 0.0042 M, kcat/Km(L-Threose) 120 M^-1 s^-1
Mesocricetus auratus: L-xylulose reductase (EC 1.1.1.10), DCXR (Q91XV4). Source: Molecular characterization of mammalian dicarbonyl/L-xylulose reductase and its localization in kidney (PMID 11882650).
  forward direction; tissue kidney; recombinant; pH 7, 25 °C; kcat/Km(L-Threose) 5300 M^-1 s^-1, Km(L-Threose) 0.0043 M, kcat 23 s^-1
Mus musculus: L-xylulose reductase (EC 1.1.1.10), Dcxr (Q91X52). Source: Molecular characterization of mammalian dicarbonyl/L-xylulose reductase and its localization in kidney (PMID 11882650).
  forward direction; tissue kidney; recombinant; pH 7, 25 °C; Km(L-Threose) 0.0056 M, kcat/Km(L-Threose) 2900 M^-1 s^-1, kcat 16 s^-1
Rattus norvegicus: L-xylulose reductase (EC 1.1.1.10), Dcxr (Q920P0). Source: Molecular characterization of mammalian dicarbonyl/L-xylulose reductase and its localization in kidney (PMID 11882650).
  forward direction; tissue kidney; recombinant; pH 7, 25 °C; kcat 16 s^-1, kcat/Km(L-Threose) 1900 M^-1 s^-1, Km(L-Threose) 0.0083 M

Reaction: H+ + NADPH + L-Threose <-> NADP+ + Threitol (SABIO-RK)